Reaction: 2 ATP + ERK = 2 ADP + Phospho-ERK
Not balanced or not checked.
Compounds:
- ATP (MNXM3; chebi:30616), C10H12N5O13P3, charge -4, SMILES NC1=NC=NC2=C1N=CN2[C@@H]1O[C@H](COP(=O)([O-])OP(=O)([O-])OP(=O)([O-])[O-])[C@@H](O)[C@H]1O
- ERK (MNXM511815; seedM:cpd27003)
- ADP (MNXM40333; chebi:456216), C10H12N5O10P2, charge -3, SMILES NC1=NC=NC2=C1N=CN2[C@@H]1O[C@H](COP(=O)([O-])OP(=O)([O-])[O-])[C@@H](O)[C@H]1O
- Phospho-ERK (MNXM680528; seedM:cpd27859)

The same reaction in each source database:
- ModelSEED: 2 ATP + ERK = 2 ADP + Phospho-ERK

Names: RXN66-54.c

Source identifiers: ModelSEED rxn26991
MetaNetX MNXR177944
